MNXR129687: amidase

Reaction: 4-Nitroacetanilide (MNXM166447) + H2O (WATER) = H(+) (MNXM1) + 4-nitroaniline (MNXM2087) + acetate (MNXM26)
Mass and charge balanced.
Compounds:
- 4-Nitroacetanilide (MNXM166447; sabiorkM:25320), C8H8N2O3, charge 0, SMILES CC(O)=NC1=CC=C([N+](=O)[O-])C=C1
- H2O (WATER; mnx:WATER), H2O, charge 0, SMILES [H]O[H]
- H(+) (MNXM1; mnx:PROTON), H, charge 1, SMILES [H+]
- 4-nitroaniline (MNXM2087; chebi:17064), C6H6N2O2, charge 0, SMILES NC1=CC=C([N+](=O)[O-])C=C1
- acetate (MNXM26; chebi:30089), C2H3O2, charge -1, SMILES CC(=O)[O-]
EC numbers: 3.5.1.4 (amidase)

The same reaction in each source database:
- SABIO-RK 10403: H2O + 4-Nitroacetanilide = Acetate + 4-Nitroaniline
